Type: complex
Organism: Homo sapiens

Curated causal relations that act on it:
QTRT1 (Queuine tRNA-ribosyltransferase catalytic subunit 1) is a component of [this complex].
  Evidence (PMID 20354154; Homo sapiens): We find that human QTRTD1 (hQTRTD1) co-purifies with polyhistidine-tagged human QTRT1 (ht-hQTRT1) via Ni(2+) affinity chromatography. Cross-linking experiments, mass spectrometry, and size exclusion chromatography results are consistent with the two proteins existing as a heterodimer. Taken together, these results indicate that the human TGT is composed of a catalytic subunit, hQTRT1, and hQTRTD1, not USP14. hQTRTD1 has been implicated as the salvage enzyme that generates free queuine from QMP.

QTRT2 (Queuine tRNA-ribosyltransferase accessory subunit 2) is a component of [this complex].
  Evidence (PMID 20354154; Homo sapiens): We find that human QTRTD1 (hQTRTD1) co-purifies with polyhistidine-tagged human QTRT1 (ht-hQTRT1) via Ni(2+) affinity chromatography. Cross-linking experiments, mass spectrometry, and size exclusion chromatography results are consistent with the two proteins existing as a heterodimer. Taken together, these results indicate that the human TGT is composed of a catalytic subunit, hQTRT1, and hQTRTD1, not USP14. hQTRTD1 has been implicated as the salvage enzyme that generates free queuine from QMP.

Regulated entity: TRNA-guanine transglycosylase complex
Identifier: SIGNOR-C727
Members: QTRT1, QTRT2